De novo TAG biosynthetic pathway and inhibitors
Chemical modulation of glycerolipid signaling and metabolic pathways. Sarah A. Scott, et al. Biochim Biophys Acta. ;1841(8):1060-1084. PMC4069240, F8

De novo TAG biosynthetic pathway and inhibitors. A. TAG biosynthesis is derived from sequential acylation of glycerol-3-phosphate by a series of acyltransferases and dephosphorylation by lipin. B. FSG67 is the only reported inhibitor of GPAT activity with an IC50 value of 25 μM. C. CT32228 is one of a small number of LPAAT inhibitors with a mid-nanomolar IC50 but off target toxicity limits its use in vivo. D. DGAT inhibitors are well-represented in the literature because of DGATs position in the TAG biosynthetic pathway.
